EC 3.4.15.1: peptidyl-dipeptidase A (BRENDA) (part 12 of 18)
Reaction: release of a C-terminal dipeptide, oligopeptide-/-Xaa-Yaa, when Xaa is not Pro, and Yaa is neither Asp nor Glu. Thus, conversion of angiotensin I to angiotensin II, with increase in vasoconstrictor activity, but no action on angiotensin II
Localisation in Oryctolagus cuniculus: membrane [Patchett 1985, Actis-Goretta 2003]; membrane (membrane-bound) [Pantoliano 1984]; soluble [Chattopadhyay 2005]
Source tissue in Oryctolagus cuniculus: lung [Soffer 1976, Ondetti 1982, Cheung 1973, Bush 1984a, Bush 1984b, Kohama 1988, Pantoliano 1984, Soffer 1983, Massey 1976, Bull 1985, El-Dorry 1982, Nishimura 1976, Das 1975, Roy 1988, Yokoyama 1992, Nagamori 1991, Nakagomi 2000, Actis-Goretta 2003, Van Dyck 2003a, Van Dyck 2003b, Fruitier-Arnaudin 2002, Ono 2006, Je 2004, Lo 2005, Actis-Goretta 2006]; lung [Saiga 2006, Aoyagi 2006, Hasan 2006, Losacco 2007, Huang 2006, de Deus Teixeira 2007, Braga 2007, Megias 2006, Rufian-Henares 2007, Zhu 2007, Qian 2007, Parris 2008, Jiang 2007, Pyo 2007, Ramchandran 2008, Koo 2006, Hayashi 2007, Yu 2006, Loizzo 2007, Lam 2008, Wang 2008a, Wang 2008b, Cinq-Mars 2008, Rizzello 2008, Saiga 2008]; lung [Maekinen 2008, Wu 2008, Majumder 2009, Hyun 2009, Pentzien 2008, Geng 2010, Bonesi 2010, Wu 2009, Fida 2009, An 2010, Guang 2009a, Cheung 2009, Kwon 2010, Ojeda 2010, Geng 2009, Lam 2009, Al Shukor 2013, Fu 2017]; kidney [Ondetti 1982, Deddish 1996]; serum [Ondetti 1982]; testis [Soffer 1983, El-Dorry 1982, Roy 1988]; commercial preparation [Geng 2010, Bonesi 2010, Lee 2009, Wu 2009, Fida 2009, Guang 2009a, Cheung 2009, Kwon 2010, Ojeda 2010, Geng 2009, Lam 2009]; lung (acetone powder) [Lee 2009]; commercial preparation (type VI-S) [An 2010]; cell culture [Sharma 2010]; epithelial cell (cultured, corneal) [Sharma 2010]; fibroblast (cultured, corneal) [Sharma 2010]; commercial preparation (from lung with 98% purity) [Fu 2017]
Post-translational modification in Oryctolagus cuniculus: side-chain modification (glycoprotein) [Soffer 1976, Ondetti 1982, Das 1975]; side-chain modification (oligosaccharide accounts for 26% of the weight) [Soffer 1976]; side-chain modification (lung enzyme contains 16-29% carbohydrate, enzyme from serum contains 32% carbohydrate) [Ondetti 1982]; side-chain modification (20% carbohydrate per weight) [El-Dorry 1982]; side-chain modification (26% carbohydrate per weight. The content of sugar residues per mole: 57 galactose, 53 acetylglucosamine, 19 N-acetylneuraminate, 4 fucose) [Das 1975]; phosphoprotein (tyrosine phosphorylation of the ectodomain of ACE regulates the cleavage secretion of the enzymatically active ectodomain of angiotensin-converting enzyme. ACE is also phosphorylated at Ser730 of the cytoplasmic domain. Phorbol 12-myristate 13-acetate and calmodulin inhibitor CaMI can enhance both cleavage secretion of ACE and its dephosphorylation) [Chattopadhyay 2005]
Variants in Oryctolagus cuniculus: S730A (cleavage secretion of the mutant angiotensin-converting enzyme remains susceptible to the enhancing effect of phorbol 12-myristate 13-acetate and calmodulin inhibitor CaMI) [Chattopadhyay 2005]
Subunits in Oryctolagus cuniculus: x * 140000, enzyme from lung, SDS-PAGE with 7% acryl amide [Soffer 1976, Ondetti 1982]; x * 140000, enzyme from plasma, SDS-PAGE with 7% acryl amide [Ondetti 1982]; x * 180000, enzyme from lung, SDS-PAGE with 5% acryl amide [Ondetti 1982]; x * 140000, enzyme from lung, in reduced and denatured state, SDS-PAGE [Soffer 1983, Das 1975]; x * 100000, enzyme from testis, in reduced and denatured state, SDS-PAGE [Soffer 1983]; x * 128500, equilibrium sedimentation under denaturing conditions [Das 1975]; ACE structure-activity relationship, overview [Geng 2010]
Molecular weight in Oryctolagus cuniculus: 129000 Da (equilibrium sedimentation) [Soffer 1976]; 136000 Da (glycerol density gradient centrifugation) [Soffer 1976]; 140000 Da (x * 140000, enzyme from lung, SDS-PAGE with 7% acryl amide) [Soffer 1976, Ondetti 1982]; 140000 Da (x * 140000, enzyme from plasma, SDS-PAGE with 7% acryl amide) [Ondetti 1982]; 180000 Da (x * 180000, enzyme from lung, SDS-PAGE with 5% acryl amide) [Ondetti 1982]; 100000 Da (x * 100000, enzyme from testis, in reduced and denatured state, SDS-PAGE) [Soffer 1983]; 140000 Da (x * 140000, enzyme from lung, in reduced and denatured state, SDS-PAGE) [Soffer 1983, Das 1975]; 94000 Da (testicular enzyme, gel filtration) [El-Dorry 1982]; 145000 Da (lung enzyme, glycerol density gradient centrifugation) [El-Dorry 1982]; 128500 Da (x * 128500, equilibrium sedimentation under denaturing conditions) [Das 1975]; 129000 Da (equilibrium sedimentation under native conditions) [Das 1975]; 300000 Da (gel filtration) [Das 1975]
pH optimum in Oryctolagus cuniculus: 8.3 (assay at) [Geng 2010, Fida 2009, Kwon 2010, Ojeda 2010, Lam 2009]
Temperature optimum in Oryctolagus cuniculus: 37 °C (assay at) [Geng 2010, Bonesi 2010, Lee 2009, Fida 2009, An 2010, Guang 2009a, Cheung 2009, Kwon 2010, Ojeda 2010, Geng 2009, Lam 2009, Al Shukor 2013]
Storage in Oryctolagus cuniculus: 5°C, in dilute solution stable for at least 6 months, in acetone powder extracts stable for 2 years [Cheung 1973]
Cloning in Oryctolagus cuniculus: tissue-specific isozymic forms of angiotensin converting enzyme are encoded by two distinct mRNAs which share sequence homologies [Roy 1988]
Application in Oryctolagus cuniculus: medicine (acein-2 as well as acein-1 can be used as a starting material for anti-hypertensive drugs against ACE) [Nakagomi 2000]
Names used in Oryctolagus cuniculus: ACE [Actis-Goretta 2003, Rufian-Henares 2007, Qian 2007, Pyo 2007, Lam 2008, Wang 2008a, Wang 2008b, Cinq-Mars 2008, Rizzello 2008, Saiga 2008, Maekinen 2008, Wu 2008, Majumder 2009, Hyun 2009, Pentzien 2008, Geng 2010, Bonesi 2010, Lee 2009, Wu 2009, Fida 2009, An 2010, Guang 2009a, Cheung 2009, Kwon 2010, Ojeda 2010]; ACE [Sharma 2010, Geng 2009, Lam 2009, Al Shukor 2013, Fu 2017]; angiotensin-converting enzyme [Braga 2007, Rufian-Henares 2007, Hyun 2009, Al Shukor 2013]; angiotensin I converting enzyme [Qian 2007, Pyo 2007, Wu 2008, Majumder 2009, Lee 2009, Fida 2009, Guang 2009a]; angiotensin I-converting enzyme [Hayashi 2007, Loizzo 2007, Lam 2008, Wang 2008a, Wang 2008b, Cinq-Mars 2008, Rizzello 2008, Saiga 2008, Bonesi 2010, Wu 2009, Kwon 2010, Lam 2009, Fu 2017]; kinases II peptidyldipeptide hydrolase [Wang 2008b]; Dipeptidyl carboxypeptidase [Rizzello 2008]; angiotensin converting enzyme I [Maekinen 2008]; peptidyldipeptide hydrolase [Hyun 2009]; angiotensin-I-converting enzyme [Pentzien 2008]; angiotensin converting enzyme [Bonesi 2010, An 2010, Ojeda 2010, Sharma 2010]; angiotensin-I converting enzyme [Cheung 2009]

References:
[Soffer 1976] Soffer, R.L. Angiotensin-converting enzyme and the regulation of vasoactive peptides (1976), Annu. Rev. Biochem., 45, 73-94.
[Patchett 1985] Patchett, A.A.; Cordes, E.H. The design and properties of N-carboxyalkyldipeptide inhibitors of angiotensin-converting enzyme (1985), Adv. Enzymol. Relat. Areas Mol. Biol., 57, 1-84.
[Ondetti 1982] Ondetti, M.A.; Cushman, D.W. Enzymes of the renin-angiotensin system and their inhibitors (1982), Annu. Rev. Biochem., 51, 283-308.
[Cheung 1973] Cheung, H.S.; Cushman, D.W. Inhibition of homogeneous angiotensin-converting enzyme of rabbit lung by synthetic venom peptides of Bothrops jararaca (1973), Biochim. Biophys. Acta, 293, 451-463.
[Deddish 1996] Deddish, P.A.; Wang, L.X.; Jackman, H.L.; Michel, B.; Wang, J.; Skidgel, R.A.; Erdös, E.G. Single-domain angiotensin I converting enzyme (kininase II): characterization and properties (1996), J. Pharmacol. Exp. Ther., 279, 1582-1589.
[Bush 1984a] Bush, K.; Henry, P.R.; Slusarchyk, D.S. Muraceins--muramyl peptides produced by Nocardia orientalis as angiotensin-converting enzyme inhibitors. I. Taxonomy, fermentation and biological properties (1984), J. Antibiot., 37, 330-335.
[Bush 1984b] Bush, K.; Henry, P.R.; Souser-Woehleke, M.; Trejo, W.H.; Slusarchyk, D.S. Phenacein--an angiotensin-converting enzyme inhibitor produced by a streptomycete. I. Taxonomy, fermentation and biological properties (1984), J. Antibiot., 37, 1308-1312.
[Kohama 1988] Kohama, Y.; Matsumoto, S.; Oka, H.; Teramoto, T.; Okabe, M.; Mimura, T. Isolation of angiotensin-converting enzyme inhibitor from tuna muscle (1988), Biochem. Biophys. Res. Commun., 155, 332-337.
[Pantoliano 1984] Pantoliano, M.W.; Holmquist, B.; Riordan, J.F. Affinity chromatographic purification of angiotensin converting enzyme (1984), Biochemistry, 23, 1037-1042.
[Soffer 1983] Soffer, R.L.; El-Dorry, H.A. Angiotensin-converting enzyme: immunologic, structural, and developmental aspects (1983), Fed. Proc., 42, 2735-2739.
[Massey 1976] Massey, T.H.; Fessler, D.C. Substrate binding properties of converting enzyme using a series of p-nitrophenylalanyl derivatives of angiotensin I (1976), Biochemistry, 15, 4906-4912.
[Bull 1985] Bull, H.G.; Thornberry, N.A.; Cordes, E.H. Purification of angiotensin-converting enzyme from rabbit lung and human plasma by affinity chromatography (1985), J. Biol. Chem., 260, 2963-2972.
[El-Dorry 1982] El-Dorry, H.A.; Bull, H.G.; Iwata, K.; Thornberry, N.A.; Cordes, E.H.; Soffer, R.L. Molecular and catalytic properties of rabbit testicular dipeptidyl carboxypeptidase (1982), J. Biol. Chem., 257, 14128-14133.
[Nishimura 1976] Nishimura, K.; Hiwada, K.; Ueda, E.; Kokubu, T. Solubilization of angiotensin I-coverting enzyme from rabbit lung using trypsin treatment (1976), Biochim. Biophys. Acta, 452, 144-150.
[Das 1975] Das, M.; Soffer, R.L. Pulmonary angiotensin-converting enzyme. Structural and catalytic properties (1975), J. Biol. Chem., 250, 6762-6768.
[Roy 1988] Roy, S.N.; Kusari, J.; Soffer, R.L.; Lai, C.Y.; Sen, G.C. Isolation of cDNA clones of rabbit angiotensin converting enzyme: identification of two distinct mRNAs for the pulmonary and the testicular isozymes (1988), Biochem. Biophys. Res. Commun., 155, 678-684.
[Yokoyama 1992] Yokoyama, K.; Chiba, H.; Yoshikawa, M. Peptide inhibitors for angiotensin I-converting enzyme from thermolysin digest of dried bonito (1992), Biosci. Biotechnol. Biochem., 56, 1541-1545.
[Nagamori 1991] Nagamori, Y.; Kusaka, K.; Fujishima, N.; Okada, S. Enzymatic properties of dipeptidyl carboxypeptidase from Bacillus pumilus (1991), Agric. Biol. Chem., 55, 1695-1699.
[Nakagomi 2000] Nakagomi, K.; Yamada, R.; Ebisu, H.; Sadakane, Y.; Akizawa, T.; Tanimura, T. Isolation of acein-2, a novel angiotensin-I-converting enzyme inhibitory peptide derived from a tryptic hydrolysate of human plasma (2000), FEBS Lett., 467, 235-238.
[Actis-Goretta 2003] Actis-Goretta, L.; Ottaviani, J.I.; Keen, C.L.; Fraga, C.G. Inhibition of angiotensin converting enzyme (ACE) activity by flavan-3-ols and procyanidins (2003), FEBS Lett., 555, 597-600.
[Van Dyck 2003a] Van Dyck, S.; Novakova, S.; Van Schepdael, A.; Hoogmartens, J. Inhibition study of angiotensin converting enzyme by capillary electrophoresis after enzymatic reaction at capillary inlet (2003), J. Chromatogr. A, 1013, 149-156.
[Van Dyck 2003b] Van Dyck, S.; Vissers, S.; Van Schepdael, A.; Hoogmartens, J. Kinetic study of angiotensin converting enzyme activity by capillary electrophoresis after in-line reaction at the capillary inlet (2003), J. Chromatogr. A, 986, 303-311.
[Fruitier-Arnaudin 2002] Fruitier-Arnaudin, I.; Cohen, M.; Bordenave, S.; Sannier, F.; Piot, J.M. Comparative effects of angiotensin IV and two hemorphins on angiotensin-converting enzyme activity (2002), Peptides, 23, 1465-1470.
[Ono 2006] Ono, S.; Hosokawa, M.; Miyashita, K.; Takahashi, K. Inhibition properties of dipeptides from salmon muscle hydrolysate on angiotensin I-converting enzyme (2006), Int. J. Food Sci. Technol., 41, 383-386.
[Je 2004] Je, J.Y.; Park, P.J.; Kwon, J.Y.; Kim, S.K. A novel angiotensin I converting enzyme inhibitory peptide from Alaska pollack (Theragra chalcogramma) frame protein hydrolysate (2004), J. Agric. Food Chem., 52, 7842-7845.
[Lo 2005] Lo, W.M.; Li-Chan, E.C. Angiotensin I converting enzyme inhibitory peptides from in vitro pepsin-pancreatin digestion of soy protein (2005), J. Agric. Food Chem., 53, 3369-3376.
[Actis-Goretta 2006] Actis-Goretta, L.; Ottaviani, J.I.; Fraga, C.G. Inhibition of angiotensin converting enzyme activity by flavanol-rich foods (2006), J. Agric. Food Chem., 54, 229-234.
[Saiga 2006] Saiga, A.; Okumura, T.; Makihara, T.; Katsuda, S.; Morimatsu, F.; Nishimura, T. Action mechanism of an angiotensin I-converting enzyme inhibitory peptide derived from chicken breast muscle (2006), J. Agric. Food Chem., 54, 942-945.
[Chattopadhyay 2005] Chattopadhyay, S.; Santhamma, K.R.; Sengupta, S.; McCue, B.; Kinter, M.; Sen, G.C.; Sen, I. Calmodulin binds to the cytoplasmic domain of angiotensin-converting enzyme and regulates its phosphorylation and cleavage secretion (2005), J. Biol. Chem., 280, 33847-33855.
[Aoyagi 2006] Aoyagi, Y. An angiotensin-I converting enzyme inhibitor from buckwheat (Fagopyrum esculentum Moench) flour (2006), Phytochemistry, 67, 618-621.
[Hasan 2006] Hasan, F.; Kitagawa, M.; Kumada, Y.; Hashimoto, N.; Shiiba, M.; Katoh, S.; Terashima, M. Production kinetics of angiotensin-I converting enzyme inhibitory peptides from bonito meat in artificial gastric juice (2006), Process Biochem., 41, 505-511.
[Losacco 2007] Losacco, M.; Gallerani, R.; Gobbetti, M.; Minervini, F.; De Leo, F. Production of active angiotensin-I converting enzyme inhibitory peptides derived from bovine beta-casein by recombinant DNA technologies (2007), Biotechnol. J., 2, 1425-1434.
[Huang 2006] Huang, D.; Hou, W.; Chen, H.; Lin, Y. Sweet potato (Ipomoea batatas (L.) Lam. Tainong 57) storage root mucilage exhibited angiotensin converting enzyme inhibitory activity in vitro (2006), Bot. Stud., 47, 397-402.
[de Deus Teixeira 2007] de Deus Teixeira, L.G.; Bersanetti, P.A.; Schreier, S.; Carmona, A.K.; Nakaie, C.R. Analogues containing the paramagnetic amino acid TOAC as substrates for angiotensin I-converting enzyme (2007), FEBS Lett., 581, 2411-2415.
[Braga 2007] Braga, F.C.; Serra, C.P.; Viana, N.S.; Oliveira, A.B.; Cortes, S.F.; Lombardi, J.A. Angiotensin-converting enzyme inhibition by Brazilian plants (2007), Fitoterapia, 78, 353-358.
[Megias 2006] Megias, C.; Pedroche, J.; Yust, M.d.e.l.M.; Alaiz, M.; Giron-Calle, J.; Millan, F.; Vioque, J. Affinity purification of angiotensin converting enzyme inhibitory peptides using immobilized ACE (2006), J. Agric. Food Chem., 54, 7120-7124.
[Rufian-Henares 2007] Rufian-Henares, J.A.; Morales, F.J. Angiotensin-I converting enzyme inhibitory activity of coffee melanoidins (2007), J. Agric. Food Chem., 55, 1480-1485.
[Zhu 2007] Zhu, X.L.; Matsui, T.; Watanabe, K.; Shiraishi, K.; Ueki, T.; Matsumoto, K. Simultaneous determination of Angiotensin I-converting enzyme inhibitory peptides in tryptic casein hydrolysate by high-performance liquid chromatography combined with a replicate heart-cut column-switching technique (2007), J. Agric. Food Chem., 55, 8367-8371.
[Qian 2007] Qian, Z.J.; Je, J.Y.; Kim, S.K. Antihypertensive effect of angiotensin i converting enzyme-inhibitory peptide from hydrolysates of Bigeye tuna dark muscle, Thunnus obesus (2007), J. Agric. Food Chem., 55, 8398-8403.
[Parris 2008] Parris, N.; Moreau, R.A.; Johnston, D.B.; Dickey, L.C.; Aluko, R.E. Angiotensin I converting enzyme-inhibitory peptides from commercial wet- and dry-milled corn germ (2008), J. Agric. Food Chem., 56, 2620-2623.
[Jiang 2007] Jiang, J.; Chen, S.; Ren, F.; Luo, Z.; Zeng, S.S. Yak milk casein as a functional ingredient: preparation and identification of angiotensin-I-converting enzyme inhibitory peptides (2007), J. Dairy Res., 74, 18-25.
[Pyo 2007] Pyo, Y.H.; Lee, T.C. The potential antioxidant capacity and angiotensin I-converting enzyme inhibitory activity of Monascus-fermented soybean extracts: evaluation of Monascus-fermented soybean extracts as multifunctional food additives (2007), J. Food Sci., 72, S218-S223.
[Ramchandran 2008] Ramchandran, L.; Shah, N.P. Proteolytic profiles and angiotensin-I converting enzyme and alpha-glucosidase inhibitory activities of selected lactic acid bacteria (2008), J. Food Sci., 73, M75-M81.
[Koo 2006] Koo, K.; Lee, D.; Kim, J.; Yu, H.; Park, J.; Lee, J. Production and characterization of antihypertensive angiotensin I-converting enzyme inhibitor from Pholiota adiposa (2006), J. Microbiol. Biotechnol., 16, 757-763.
[Hayashi 2007] Hayashi, A.; Kimoto, K. Nicotianamine preferentially inhibits angiotensin I-converting enzyme (2007), J. Nutr. Sci. Vitaminol., 53, 331-336.
[Yu 2006] Yu, Y.; Hu, J.; Miyaguchi, Y.; Bai, X.; Du, Y.; Lin, B. Isolation and characterization of angiotensin I-converting enzyme inhibitory peptides derived from porcine hemoglobin (2006), Peptides, 27, 2950-2956.
[Loizzo 2007] Loizzo, M.R.; Said, A.; Tundis, R.; Rashed, K.; Statti, G.A.; Hufner, A.; Menichini, F. Inhibition of angiotensin converting enzyme (ACE) by flavonoids isolated from Ailanthus excelsa (Roxb) (Simaroubaceae) (2007), Phytother. Res., 21, 32-36.
[Lam 2008] Lam, l.e..H.; Shimamura, T.; Manabe, S.; Ishiyama, M.; Ukeda, H. Assay of angiotensin I-converting enzyme-inhibiting activity based on the detection of 3-hydroxybutyrate with water-soluble tetrazolium salt (2008), Anal. Sci., 24, 1057-1060.
[Wang 2008a] Wang, Y.K.; He, H.L.; Chen, X.L.; Sun, C.Y.; Zhang, Y.Z.; Zhou, B.C. Production of novel angiotensin I-converting enzyme inhibitory peptides by fermentation of marine shrimp Acetes chinensis with Lactobacillus fermentum SM 605 (2008), Appl. Microbiol. Biotechnol., 79, 785-791.
[Wang 2008b] Wang, W.; Shen, S.; Chen, Q.; Tanga, B.; He, G.; Ruan, H.; Das, U.N. Hydrolyzates of silkworm pupae (Bombyx mori) protein is a new source of angiotensin I-converting enzyme inhibitory peptides (ACEIP) (2008), Curr. Pharm. Biotechnol., 9, 307-314.
[Cinq-Mars 2008] Cinq-Mars, C.D.; Hu, C.; Kitts, D.D.; Li-Chan, E.C. Investigations into inhibitor type and mode, simulated gastrointestinal digestion, and cell transport of the angiotensin I-converting enzyme-inhibitory peptides in Pacific hake (Merluccius productus) fillet hydrolysate (2008), J. Agric. Food Chem., 56, 410-419.
[Rizzello 2008] Rizzello, C.G.; Cassone, A.; Di Cagno, R.; Gobbetti, M. Synthesis of angiotensin I-converting enzyme (ACE)-inhibitory peptides and gamma-aminobutyric acid (GABA) during sourdough fermentation by selected lactic acid bacteria (2008), J. Agric. Food Chem., 56, 6936-6943.
[Saiga 2008] Saiga, A.; Iwai, K.; Hayakawa, T.; Takahata, Y.; Kitamura, S.; Nishimura, T.; Morimatsu, F. Angiotensin I-converting enzyme-inhibitory peptides obtained from chicken collagen hydrolysate (2008), J. Agric. Food Chem., 56, 9586-9591.
[Maekinen 2008] Maekinen, S.; Kelloniemi, J.; Pihlanto, A.; Maekinen, K.; Korhonen, H.; Hopia, A.; Valkonen, J.P. Inhibition of angiotensin converting enzyme I caused by autolysis of potato proteins by enzymatic activities confined to different parts of the potato tuber (2008), J. Agric. Food Chem., 56, 9875-9883.
[Wu 2008] Wu, J.; Muir, A.D. Isoflavone content and its potential contribution to the antihypertensive activity in soybean angiotensin I converting enzyme inhibitory peptides (2008), J. Agric. Food Chem., 56, 9899-9904.
[Majumder 2009] Majumder, K.; Wu, J. Angiotensin I converting enzyme inhibitory peptides from simulated in vitro gastrointestinal digestion of cooked eggs (2009), J. Agric. Food Chem., 57, 471-477.
[Hyun 2009] Hyun, S.K.; Lee, H.; Kang, S.S.; Chung, H.Y.; Choi, J.S. Inhibitory activities of Cassia tora and its anthraquinone constituents on angiotensin-converting enzyme (2009), Phytother. Res., 23, 178-184.
[Pentzien 2008] Pentzien, A.K.; Meisel, H. Transepithelial transport and stability in blood serum of angiotensin-I-converting enzyme inhibitory dipeptides (2008), Z. Naturforsch. C, 63, 451-459.
[Geng 2010] Geng, F.; He, Y.; Yang, L.; Wang, Z. A rapid assay for angiotensin-converting enzyme activity using ultra-performance liquid chromatography-mass spectrometry (2010), Biomed. Chromatogr., 24, 312-317.
[Bonesi 2010] Bonesi, M.; Loizzo, M.R.; Statti, G.A.; Michel, S.; Tillequin, F.; Menichini, F. The synthesis and angiotensin converting enzyme (ACE) inhibitory activity of chalcones and their pyrazole derivatives (2010), Bioorg. Med. Chem. Lett., 20, 1990-1993.
[Lee 2009] Lee, J.K.; Hong, S.; Jeon, J.K.; Kim, S.K.; Byun, H.G. Purification and characterization of angiotensin I converting enzyme inhibitory peptides from the rotifer, Brachionus rotundiformis (2009), Biores. Technol., 100, 5255-5259.
[Wu 2009] Wu, J.; Aluko, R.E.; Muir, A.D. Production of angiotensin I-converting enzyme inhibitory peptides from defatted canola meal (2009), Biores. Technol., 100, 5283-5287.
[Fida 2009] Fida, H.M.; Kumada, Y.; Terashima, M.; Katsuda, T.; Katoh, S. Tandem multimer expression of angiotensin I-converting enzyme inhibitory peptide in Escherichia coli (2009), Biotechnol. J., 4, 1345-1356.
[An 2010] An, J.J.; Zhou, J.L.; Li, H.J.; Jiang, Y.; Li, P. Puqienine E: an angiotensin converting enzyme inhibitory steroidal alkaloid from Fritillaria puqiensis (2010), Fitoterapia, 81, 149-152.
[Guang 2009a] Guang, C.; Phillips, R.D. Purification, activity and sequence of angiotensin I converting enzyme inhibitory peptide from alcalase hydrolysate of peanut flour (2009), J. Agric. Food Chem., 57, 10102-10106.
[Cheung 2009] Cheung, I.W.; Nakayama, S.; Hsu, M.N.; Samaranayaka, A.G.; Li-Chan, E.C. Angiotensin-I converting enzyme inhibitory activity of hydrolysates from oat (Avena sativa) proteins by in silico and in vitro analyses (2009), J. Agric. Food Chem., 57, 9234-9242.
[Kwon 2010] Kwon, E.K.; Lee, D.Y.; Lee, H.; Kim, D.O.; Baek, N.I.; Kim, Y.E.; Kim, H.Y. Flavonoids from the buds of Rosa damascena inhibit the activity of 3-hydroxy-3-methylglutaryl-coenzyme a reductase and angiotensin I-converting enzyme (2010), J. Agric. Food Chem., 58, 882-886.
[Ojeda 2010] Ojeda, D.; Jimenez-Ferrer, E.; Zamilpa, A.; Herrera-Arellano, A.; Tortoriello, J.; Alvarez, L. Inhibition of angiotensin convertin enzyme (ACE) activity by the anthocyanins delphinidin- and cyanidin-3-O-sambubiosides from Hibiscus sabdariffa (2010), J. Ethnopharmacol., 127, 7-10.
[Sharma 2010] Sharma, A.; Bettis, D.I.; Cowden, J.W.; Mohan, R.R. Localization of angiotensin converting enzyme in rabbit cornea and its role in controlling corneal angiogenesis in vivo (2010), Mol. Vis., 16, 720-728.
[Geng 2009] Geng, F.; Yang, L.; Chou, G.; Wang, Z. Bioguided isolation of angiotensin-converting enzyme inhibitors from the seeds of Plantago asiatica L (2009), Phytother. Res., 24, 1088-1094.
[Lam 2009] Lam, l.e..H.; Shimamura, T.; Ishiyama, M.; Ukeda, H. Flow injection analysis of angiotensin I-converting enzyme inhibitory activity with enzymatic reactors (2009), Talanta, 79, 1130-1134.
[Al Shukor 2013] Al Shukor, N.; Van Camp, J.; Gonzales, G.B.; Staljanssens, D.; Struijs, K.; Zotti, M.J.; Raes, K.; Smagghe, G. Angiotensin-converting enzyme inhibitory effects by plant phenolic compounds: a study of structure activity relationships (2013), J. Agric. Food Chem., 61, 11832-11839.
[Fu 2017] Fu, Y.; Alashi, A.M.; Young, J.F.; Therkildsen, M.; Aluko, R.E. Enzyme inhibition kinetics and molecular interactions of patatin peptides with angiotensin I-converting enzyme and renin (2017), Int. J. Biol. Macromol., 101, 207-213 .